(R)-N-formyl-beta-hydroxy-L-kynurenine (cpd34168) in ModelSEED biochemistry

formula C11H12N2O5, charge 0, mass 252.226; SMILES [NH3+][C@H](C(=O)[O-])[C@@H](O)C(=O)c1ccccc1NC=O; InChIKey GADDUKLGJYJXSL-WCBMZHEXSA-N

MetaCyc CPD-18539

Formed in:
- O2 + (S)-beta-hydroxy-L-tryptophan => (R)-N-formyl-beta-hydroxy-L-kynurenine (rxn47311)
Consumed in:
- H2O + (R)-N-formyl-beta-hydroxy-L-kynurenine => Formate + H+ + (2S,3R)-4-(2-aminophenyl)-2-amino-3-hydroxy-4-oxobutanoate (rxn45594)